# Nitric oxide
Organism: Homo sapiens

Receptors in cell-cell communication lists:
GUCY1A1 (Guanylate cyclase soluble subunit alpha-1): listed by MEBOCOST, MetaLinksDB; metabolite enzyme; metabolite activation; metabolite binding; score 939
GUCY1A2 (Guanylate cyclase soluble subunit alpha-2): listed by MEBOCOST, MetaLinksDB; metabolite enzyme; metabolite binding; score 923; metabolite activation
GUCY1B1 (Guanylate cyclase soluble subunit beta-1): listed by MEBOCOST, MetaLinksDB; metabolite enzyme; metabolite activation; metabolite binding; score 952
GUCY1B2 (Putative guanylate cyclase soluble subunit beta-2): listed by MEBOCOST; metabolite enzyme
GUCY2C (Guanylyl cyclase C): listed by MetaLinksDB; metabolite activation; score 978
GUCY2D (Retinal guanylyl cyclase 1): listed by MetaLinksDB; metabolite activation; score 978
GUCY2F (Retinal guanylyl cyclase 2): listed by MetaLinksDB; metabolite activation; score 978
KCNK16 (Potassium channel subfamily K member 16): listed by MetaLinksDB; metabolite activation
KCNK17 (Potassium channel subfamily K member 17): listed by MetaLinksDB; metabolite activation
NPR1 (Atrial natriuretic peptide receptor 1): listed by MetaLinksDB; metabolite activation; score 977
SLC7A7 (Y+L amino acid transporter 1): listed by MetaLinksDB; metabolite inhibition; score 700